Pathway: UMP biosynthesis via salvage pathway
Organism: Staphylococcus aureus (strain Mu3 / ATCC 700698)

Class: Pyrimidine metabolism

Sub-pathway: UMP from uracil
Step 1 of 1: Uracil phosphoribosyltransferase, gene upp (SAHV_2096), UniProt A7X4V6, EC 2.4.2.9
  UMP + diphosphate = 5-phospho-alpha-D-ribose 1-diphosphate + uracil [RHEA:13017]
  Cofactors: Mg(2+)
  Regulation: Allosterically activated by GTP.
  Function: Catalyzes the conversion of uracil and 5-phospho-alpha-D-ribose 1-diphosphate (PRPP) to UMP and diphosphate.
  Evidence for the pathway: by sequence model

Sub-pathway: UMP from uridine
Step 1 of 1: Uridine kinase, gene udk (SAHV_1598), UniProt A7X320, EC 2.7.1.48
  uridine + ATP = UMP + ADP + H(+) [RHEA:16825]
  cytidine + ATP = CMP + ADP + H(+) [RHEA:24674]
  Location: Cytoplasm
  Evidence for the pathway: by sequence model
